Mfge8 (MGI:MGI:102768)
GO-CAM causal activity model. Organism: Mus musculus.

Annotated activities:
- Mfge8 has integrin binding [PMID 12000961]
- Mfge8 acts causally upstream of or within phagocytosis, recognition [PMID 12000961]
- Mfge8 acts causally upstream of or within phagocytosis, engulfment [PMID 12000961]
- Mfge8 acts causally upstream of or within positive regulation of phagocytosis [PMID 12000961]
- Mfge8 has phosphatidylethanolamine binding [PMID 12000961]
- Mfge8 has phosphatidylserine binding [PMID 12000961]
Other statements:
- Mfge8 (located in external side of plasma membrane) [PMID 12000961]
- Mfge8 (located in extracellular region) [PMID 12000961]